Reaction: iron-III--chelated-carboxymycobactin-T--R8-carbon--final-carbon-is-carboxyl-group = Fe(3+) + carboxymycobactin-T--R8-carbon--final-carbon-is-carboxyl-group
Not balanced or not checked.
Compounds:
- iron-III--chelated-carboxymycobactin-T--R8-carbon--final-carbon-is-carboxyl-group (MNXM11904; seedM:cpd16948)
- Fe(3+) (MNXM1370984; chebi:29034), Fe, charge 3, SMILES [Fe+3]
- carboxymycobactin-T--R8-carbon--final-carbon-is-carboxyl-group (MNXM8373; seedM:cpd16945)

The same reaction in each source database:
- ModelSEED: iron-III--chelated-carboxymycobactin-T--R8-carbon--final-carbon-is-carboxyl-group = Fe+3 + carboxymycobactin-T--R8-carbon--final-carbon-is-carboxyl-group

Names: carboxymycobactin-Fe3-unloading; CMCBTFU

Source identifiers: ModelSEED rxn13440
MetaNetX MNXR137484
